Organism: Methylacidiphilum infernorum (isolate V4) (Methylokorus infernorum (strain V4))

Member: D-alanine--D-alanine ligase, gene ddl (Minf_1408), UniProt B3DVV9, EC 6.3.2.4
  2 D-alanine + ATP = D-alanyl-D-alanine + ADP + phosphate + H(+) [RHEA:11224]
  Cofactors: Mg(2+), Mn(2+)
  Location: Cytoplasm
  Function: Cell wall formation.
  Evidence for the pathway: by sequence model
Member: Phospho-N-acetylmuramoyl-pentapeptide-transferase, gene mraY (Minf_1413), UniProt B3DVW4, EC 2.7.8.13
  UDP-N-acetyl-alpha-D-muramoyl-L-alanyl-gamma-D-glutamyl-meso-2,6-diaminopimeloyl-D-alanyl-D-alanine + di-trans,octa-cis-undecaprenyl phosphate = di-trans,octa-cis-undecaprenyl diphospho-N-acetyl-alpha-D-muramoyl-L-alanyl-D-glutamyl-meso-2,6-diaminopimeloyl-D-alanyl-D-alanine + UMP [RHEA:28386]
  Cofactors: Mg(2+)
  Location: Cell inner membrane; Multi-pass membrane protein
  Function: Catalyzes the initial step of the lipid cycle reactions in the biosynthesis of the cell wall peptidoglycan: transfers peptidoglycan precursor phospho-MurNAc-pentapeptide from UDP-MurNAc-pentapeptide onto the lipid carrier undecaprenyl phosphate, yielding undecaprenyl-pyrophosphoryl-MurNAc-pentapeptide, known as lipid I.
  Evidence for the pathway: by sequence model
Member: UDP-N-acetylglucosamine 1-carboxyvinyltransferase, gene murA (Minf_0426), UniProt B3DYW2, EC 2.5.1.7
  phosphoenolpyruvate + UDP-N-acetyl-alpha-D-glucosamine = UDP-N-acetyl-3-O-(1-carboxyvinyl)-alpha-D-glucosamine + phosphate [RHEA:18681]
  Location: Cytoplasm
  Function: Cell wall formation. Adds enolpyruvyl to UDP-N-acetylglucosamine.
  Evidence for the pathway: by sequence model

Pathway: peptidoglycan biosynthesis (cell wall biogenesis) in Methylacidiphilum infernorum (isolate V4) (Methylokorus infernorum (strain V4)).
